C1QTNF9B
Organism: Homo sapiens
Identifier: B2RNN3
Protein name: Complement C1q and tumor necrosis factor-related protein 9B

Regulation collected from pathway and interaction resources:
FOXA1 (Hepatocyte nuclear factor 3-alpha) regulates transcription of C1QTNF9B [JASPAR, PAZAR, DoRothEA confidence C; PMID 21572391]
Binding partners, no direction known: C1QTNF9 [HINT, IntAct; PMID 19666007, 33961781]

Intercellular roles and location: extracellular, intracellular, ligand, secreted